MNXR207196: reaction in the MetaNetX namespace

Reaction: L-citrulline [side 1] + Na(+) [side 2] + L-cysteine [side 2] = L-citrulline [side 2] + Na(+) [side 1] + L-cysteine [side 1]
Mass and charge balanced. Transport between compartments.

The same reaction in each source database:
- VMH r1956: Sodium [extracellular] + L-cysteine [extracellular] + L-citrulline [cytosol] => Sodium [cytosol] + L-cysteine [cytosol] + L-citrulline [extracellular]
